Basigin interactions

Organism: Homo sapiens
Source: Reactome R-HSA-210991

Basigin is a widely expressed transmembrane glycoprotein that belongs to the Ig superfamily and is highly enriched on the surface of epithelial cells. Basigin is involved in intercellular interactions involved in various immunologic phenomena, differentiation, and development, but a major function of basigin is stimulation of synthesis of several matrix metalloproteinases. Basigin also induces angiogenesis via stimulation of VEGF production.
Basigin has an extracellular region with two Ig-like domains of which the N-term Ig-like domain is involved in interactions. It undergoes interactions between basigin molecules on opposing cells or on neighbouring cells. It also interacts with a variety of other proteins like caveolin-1, cyclophilins, integrins and annexin II that play important roles in cell proliferation, energy metabolism, migration, adhesion and motion, especially in cancer metastasis.
PMID: 17700972

Part of: Cell surface interactions at the vascular wall

Steps (the source gives no order):

(1) Basigin binds Matrix metalloproteinase-1
BSG [plasma membrane] + MMP1(100-469) [extracellular region] => BSG:MMP1(100-469) [plasma membrane]
Basigin (BSG, CD147, EMPRIN) is a glycoprotein expressed on the surface of most tumor cells. It stimulates stromal cells to produce elevated levels of several matrix metalloproteinases (MMP), including interstitial collagenase (MMP1). MMPs have been implicated in several aspects of tumor progression, including invasion through basement membranes and interstitial matrices, angiogenesis, and tumor cell growth. Basigin not only stimulates the production of MMP1 but also forms a complex with MMP1 at the tumor cell surface. This interaction may be important in modifying the tumor cell pericellular matrix to promote invasion.
Where:
  BSG:MMP1(100-469) = complex of BSG, MMP1(100-469)
PMID: 10706100

(2) Basigin interacts with CD43
BSG + SPN => BSG:SPN
Location: plasma membrane
CD43, a major leukocyte cell surface sialoglycoprotein, interacts directly with Basigin.
Where:
  BSG:SPN = complex of BSG, SPN
PMID: 17996943

(3) Basigin binds Mannose-carrying cell recognition molecules
BSG + Mannose-carrying cell recognition molecules => Basigin:Mannose-carrying cell recognition molecules
Location: plasma membrane
Based on in vitro affinity chromatography study, basigin was found to bind to high mannose-carrying cell recognition molecules, such as myelin-associated glycoprotein, L1 and the beta2-subunit of Na+/K+-ATPase.
Where:
  Mannose-carrying cell recognition molecules = any of MAG, Sodium/potassium-transporting ATPase beta subunit, L1CAM
  Sodium/potassium-transporting ATPase beta subunit = complex of ATP1B2, ATP1B3, ATP1B1
  Basigin:Mannose-carrying cell recognition molecules = complex of BSG, Mannose-carrying cell recognition molecules
PMID: 12558975

(4) Basigin binds CyPA
BSG [plasma membrane] + PPIA [extracellular region] => BSG:PPIA [plasma membrane]
Activated by: HS [extracellular region]
Cyclophilin A (CyPA)1 is an intracellular protein belonging to the immunophilin family and is recognized as the major target for the potent immunosuppressive drug cyclosporin A. CD147 is the natural cell surface receptor for CyPA. It is demonstrated that CD147 is an essential component in the CyPA-initiated signaling cascade that culminates in ERK activation.
Where:
  BSG:PPIA = complex of BSG, PPIA
  HS = heparan sulfate
PMID: 11943775

(5) Basigin binds to integrins
BSG + Integrin alpha3beta1, alpha6beta1 => BSG:Integrin alpha3beta1, alpha6beta1
Location: plasma membrane
Basigin is a widely distributed cell-surface protein with two immunoglobulin domains and has shown to associate with both the integrins alpha3beta1 and alpha6beta1.
Where:
  Integrin alpha3beta1, alpha6beta1 = any of Integrin alpha3beta1, Integrin alpha6beta1
  Integrin alpha3beta1 = complex of ITGB1, ITGA3(33-1051)
  Integrin alpha6beta1 = complex of ITGA6(24-1130), ITGB1
  BSG:Integrin alpha3beta1, alpha6beta1 = complex of BSG, Integrin alpha3beta1, alpha6beta1
PMID: 9360995

(6) Caveolin-1 binds Basigin
CAV1 + BSG => Caveolin-1 bound to Basigin
Location: Golgi membrane
Stromal fibroblasts secrete multiple matrix metalloproteinases (MMP)1 that can promote tumor cell growth, survival, invasion, angiogenesis, and metastasis. Basigin on the surface of carcinoma cells, stimulates production of MMP-1 (interstitial collagenase), MMP-2 (gelatinase A), and MMP-3 (stromelysin). Basigin has been shown to co-immunoprecipitate with caveolin-1. The second Ig domain of Basigin is required for this association, which leads to decreased Besigin self-association on the cell surface. Therefore, caveolin-1 is a negative regulator of CD147 self-association, and its MMP-inducing activity.
Where:
  Caveolin-1 bound to Basigin = complex of CAV1, BSG
PMID: 14707126, 15201341

(7) Basigin homodimerises
2 BSG => BSG dimer
Location: plasma membrane
Basigin (Bsg) is a highly glycosylated transmembrane protein belonging to the Ig superfamily with two Ig domains. Bsg forms homo-oligomers on the plasma membrane in a cis-dependent manner. The N-terminal Ig-like domain is functionally important in oligomer formation.
Where:
  BSG dimer = complex of 2 BSG
PMID: 10880960

(8) Basigin binds CD98 complex
BSG + CD98hc complex => Basigin:CD98hc complex
Location: plasma membrane
CD97hc is a multifunctional glycoprotein with a single transmembrane domain, is highly expressed on proliferating cells, and functions as a chaperone for transporters. CD98hc forms disulfide-bonded heterodimers with at least seven different light chains (SLC7A5-11) that serve as amino acid transporters. Covalent cross-linking, mass spectrometric protein identification, and co-immunoprecipitation shows selective CD147 association with CD98hc complex.
Where:
  CD98hc complex = any of SLC7A10:SLC3A2 heterodimer, SLC7A11:SLC3A2 heterodimer, SLC7A5:SLC3A2, SLC7A6:SLC3A2 heterodimer, SLC7A7:SLC3A2 heterodimer, SLC7A8:SLC3A2 heterodimer, SLC7A9:SLC3A2 heterodimer
  SLC7A10:SLC3A2 heterodimer = complex of SLC7A10, SLC3A2
  SLC7A11:SLC3A2 heterodimer = complex of SLC7A11, SLC3A2
  SLC7A5:SLC3A2 = complex of SLC7A5, SLC3A2
  SLC7A6:SLC3A2 heterodimer = complex of SLC7A6, SLC3A2
  SLC7A7:SLC3A2 heterodimer = complex of SLC7A7, SLC3A2
  SLC7A8:SLC3A2 heterodimer = complex of SLC7A8, SLC3A2
  SLC7A9:SLC3A2 heterodimer = complex of SLC7A9, SLC3A2
  Basigin:CD98hc complex = complex of BSG, CD98hc complex
PMID: 15901826

(9) CyP60 chaperones Basigin
PPIL2 [Golgi lumen] + BSG [Golgi membrane] => CyP60 complexed with Basigin [Golgi membrane]
Basigin serves as a signaling receptor for extracellular cyclophilins. Its been reported that cyclophilin 60 (Cyp60), a distinct member of the cyclophilin family is involved in the regulation of intracellular transport of basigin. The mechanism of this activity involves interaction of Cyp60 with the proline-containing region within or adjacent to the predicted transmembrane domain basigin. Cyp60 is co-localized with basigin at the plasma membrane suggesting that Cyp60 may function as a chaperone escorting basigin through the secretory pathway.
Where:
  CyP60 complexed with Basigin = complex of PPIL2, BSG
PMID: 15946952

(10) Basigin binds MCT1, MCT3 and MCT4
2 BSG + 2 Monocarboxylate Transporter Set (MCT) => BSG:MCTs
Location: plasma membrane
Proton-coupled monocarboxylate transporters (MCT) MCT1, MCT3, and MCT4 form heterodimeric complexes with the cell surface glycoprotein CD147 and exhibit tissue-specific polarized distributions that are essential for maintaining lactate and pH homeostasis.
Where:
  Monocarboxylate Transporter Set (MCT) = any of SLC16A1, SLC16A8, SLC16A3
  BSG:MCTs = complex of Monocarboxylate Transporter Homodimers, 2 BSG
  Monocarboxylate Transporter Homodimers = any of MCT1 homodimer, MCT3 homodimer, MCT4 homodimer
  MCT1 homodimer = complex of 2 SLC16A1
  MCT3 homodimer = complex of 2 SLC16A8
  MCT4 homodimer = complex of 2 SLC16A3
PMID: 10921872, 11719518, 16260747

Genes (25): ATP1B1, ATP1B2, ATP1B3, BSG, CAV1, ITGA3, ITGA6, ITGB1, L1CAM, MAG, MMP1, PPIA, PPIL2, SLC16A1, SLC16A3, SLC16A8, SLC3A2, SLC7A10, SLC7A11, SLC7A5, SLC7A6, SLC7A7, SLC7A8, SLC7A9, SPN